Mefenamic Acid
Oryzias latipes, Comparative Toxicogenomics Database, MeSH D008528

Effects on cell and tissue processes:
- [Mefenamic Acid affects the susceptibility to Testosterone] which results in increased positive regulation of intracellular estrogen receptor signaling pathway, in Tissues (PMID 28728110)
